SWF1, Swf1p (Saccharomyces cerevisiae S288c)

Lipid-related gene in the LIPID MAPS Proteome Database (LMP006824). Gene ID 851704. UniProt Q04629.

Synonyms: PSL10
EC Number: 2.3.1.225
Catalytic Activity: Palmitoyl-CoA + [protein]-L-cysteine = [protein]-S-palmitoyl-L-cysteine + CoA.
Function: Palmitoyltransferase that targets several endosomal SNAREs. Palmitoylates the SNAREs SNC1, SNC2, SYN8 and TLG1, at cysteine residues close to the cytoplasmic end of their transmembrane domain. May have a role in the cellular quality control of transmembrane domain-containing proteins
Function: Palmitoyltransferase that targets several endosomal SNAREs. Palmitoylates the SNAREs SNC1, SNC2, SYN8 and TLG1, at cysteine residues close to the cytoplasmic end of their transmembrane domain. May have a role in the cellular quality control of transmembrane domain-containing proteins. {ECO:0000269 PubMed:15973437}.
Similarity: Belongs to the DHHC palmitoyltransferase family. SWF1 subfamily
Similarity: Belongs to the DHHC palmitoyltransferase family. SWF1 subfamily. {ECO:0000305}.
Similarity: Contains 1 DHHC-type zinc finger
Similarity: Contains 1 DHHC-type zinc finger. {ECO:0000255 PROSITE-ProRule:PRU00067}.
Subcellular Location: Endoplasmic reticulum membrane {ECO:0000269 PubMed:15973437}; Multi-pass membrane protein {ECO:0000269 PubMed:15973437}.
Subcellular Location: Endoplasmic reticulum membrane ; Multi-pass membrane protein .
GO function: palmitoyltransferase activity (IDA); protein-cysteine S-palmitoyltransferase activity (IEA); zinc ion binding (IEA)
GO process: cortical actin cytoskeleton organization (IMP); establishment of cell polarity (IMP); protein palmitoylation (IDA); regulation of exocytosis (IMP); vacuole fusion, non-autophagic (IGI)
GO component: actin cortical patch (IDA); actin filament bundle (IDA); endoplasmic reticulum (IEA); integral component of membrane (ISS); nuclear outer membrane-endoplasmic reticulum membrane network (IDA)
Domains: Zinc finger, DHHC-type, palmitoyltransferase